MNXR205372: reaction in the MetaNetX namespace

Reaction: 3(S)-Hydroxy-Docosa-13,16,19-All-Cis-Trienoyl Coenzyme A (MNXM1560522) = Trans,Cis,Cis,Cis-2,13,16,19-Docosatetraenoyl Coenzyme A (MNXM1560549) + H2O (WATER)
Mass and charge balanced.
Compounds:
- 3(S)-Hydroxy-Docosa-13,16,19-All-Cis-Trienoyl Coenzyme A (MNXM1560522; vmhM:M00712), C43H68N7O18P3S, charge -4, SMILES CCC=CCC=CCC=CCCCCCCCCCC(O)CC(=O)SCCN=C([O-])CCN=C([O-])C(O)C(C)(C)COP(=O)(O)OP(=O)(O)OCC1OC(N2C=NC3=C(N)N=CN=C32)C(O)C1OP(=O)([O-])[O-]
- Trans,Cis,Cis,Cis-2,13,16,19-Docosatetraenoyl Coenzyme A (MNXM1560549; vmhM:M03006), C43H66N7O17P3S, charge -4, SMILES CCC=CCC=CCC=CCCCCCCCCCC=CC(=O)SCCN=C([O-])CCN=C([O-])C(O)C(C)(C)COP(=O)(O)OP(=O)(O)OCC1OC(N2C=NC3=C(N)N=CN=C32)C(O)C1OP(=O)([O-])[O-]
- H2O (WATER; mnx:WATER), H2O, charge 0, SMILES [H]O[H]

The same reaction in each source database:
- VMH HMR_2542: 3(S)-Hydroxy-Docosa-13,16,19-All-Cis-Trienoyl Coenzyme A => Water + Trans,Cis,Cis,Cis-2,13,16,19-Docosatetraenoyl Coenzyme A
